Regulon: MdxR regulon
Species: Listeria monocytogenes EGD-e
Database: RegPrecise 3
Biological process: Maltodextrin utilization; Maltose utilization
Effector: Maltose
Regulator family: LacI
Regulator locus tag: lmo2128
Regulog: MdxR - Listeriaceae
Regulator type: Transcription factor
Regulation mode: repressor
Size: 6 genes in 2 operons
Method: comparative genomics reconstruction; positions are relative to the first gene's start codon

Regulated operons:
Operon mdxD
  Site: TCTTGTTACCGTTAACGAGC at -94 (score 6.5)
  mdxD (lmo2126): Intracellular maltogenic amylase
Operon mdxE-mdxF-mdxG-malA-malK
  Site: TGTTGTTATCGGTAACATGT at -171 (score 5.9)
  mdxE (lmo2125): Maltose/Maltodextrin ABC transporter, substrate binding periplasmic protein
  mdxF (lmo2124): Maltose/Maltodextrin ABC transporter, permease protein
  mdxG (lmo2123): Maltose/Maltodextrin ABC transporter, permease protein
  malA (lmo2122): Putative maltodextrin utilization protein
  malK (lmo2121): Maltose phosphorylase (EC 2.4.1.8)
